AT5G22490, O-acyltransferase (WSD1-like) family protein (Arabidopsis thaliana)
============================================================

Lipid-related gene in the LIPID MAPS Proteome Database (LMP010169). Gene ID 832310. UniProt Q9FK89.

Synonyms: MQJ16.3; MQJ16_3
GO function: diacylglycerol O-acyltransferase activity (IEA)
GO process: glycerolipid biosynthetic process (IEA)
Domains: O-acyltransferase, WSD1, C-terminal; O-acyltransferase, WSD1, N-terminal